Other transporters

Organism: Bacillus subtilis 168
Source: SubtiWiki functional category

Genes and their functions:
- csbC (BSU_39810): protection against paraquat stress
   product: putative sugar-H+ symporter
   localization: homogeneously distributed in the cell membrane [PMID 23180473]
- cstA (BSU_28710): uptake of pyruvate
   product: putative pyruvate transporter, carbon starvation-induced protein
   reaction: pyruvate:H+ symport [PMID 29061664]
   localization: membrane (according to UniProt)
- dltB (BSU_38510): biosynthesis of teichoic acid
   product: D-alanine transfer from dltC to undecaprenol-phosphate
   localization: cytoplasma membrane [PMID 30283133]
- figP (BSU_24480): spore germination
   product: part of the spoVAF-figP heteromeric ion channel
   reaction: the spoVAF-figP ion channel releases K+ under high pressure conditions [PMID 39835809]
   localization: cell membrane (according to UniProt)
- lmrB (BSU_02670): resistance to lincomycin
   product: lincomycin-resistance protein
   localization: cell membrane (according to UniProt)
- mtrA (BSU_07340): uptake of methylthioribose
   product: methylthioribose transporter
   reaction: uptake of methylthioribose [PMID 29280348]
   localization: cell membrane [PMID 18763711]
- petA (BSU_02280): export of phosphatidylethanolamine
   product: phosphatidylethanolamine transporter
   reaction: export of phosphatidylethanolamine to the outer side of the cell membrane [PMID 37155911]
   localization: cell membrane (according to UniProt)
- spoVAF (BSU_23390): spore germination
   product: part of the spoVAF-figP heteromeric ion channel
   reaction: the spoVAF-figP ion channel releases K+ under high pressure conditions [PMID 39835809]
   localization: integral inner spore membrane protein [PMID 24682327]
- spoVV (BSU_15030): transport of dipicolinic acid across the outer forespore membrane
   product: dipicolinic acid transporter
   reaction: transport of dipicolinic acid across the outer forespore membrane [PMID 28945739]
   localization: outer forespore membrane [PMID 28945739]
- tetB (BSU_40770): resistance to tetracyclin
   product: metal-tetracycline/H+ antiporter
   reaction: export of tetracyclin (according to Uniprot)
   localization: cell membrane (according to UniProt)
- uptA (BSU_18190): recycling of undecaprenyl phosphate for peptidoglycan and teichoic acid biosynthesis
   product: undecaprenyl phosphate transporter A
   reaction: flips surface-exposed undecaprenyl phosphate to the cytoplasmic side [PMID 36450357]
   localization: cell membrane [PMID 36450357]
- ybaS (BSU_01590): unknown
   localization: cell membrane (according to UniProt)
- ybcL (BSU_01890): unknown
   localization: cell membrane (according to UniProt)
- ycbK (BSU_02540): unknown
   localization: cell membrane (according to UniProt)
- yccK (BSU_02770): unknown
- yceJ (BSU_02960): unknown
   localization: cell membrane (according to UniProt)
- ycgH (BSU_03110): unknown
   localization: cell membrane (according to UniProt)
- ycsG (BSU_04060): unknown
   localization: cell membrane (according to UniProt)
- ydbO (BSU_04540): unknown
   localization: cell membrane (according to UniProt)
- yddS (BSU_05090): unknown
   localization: cell membrane (according to UniProt)
- ydeG (BSU_05190): unknown
   localization: cell membrane (according to UniProt)
- ydeR (BSU_05310): unknown
   localization: cell membrane (according to UniProt)
- ydgH (BSU_05650): unknown
   localization: cell membrane (according to UniProt)
- ydgK (BSU_05680): unknown
   localization: cell membrane (according to UniProt)
- ydhB (BSU_05690): unknown
   localization: cell membrane (according to UniProt)
- yecA (BSU_06550): unknown
   localization: cell membrane (according to UniProt)
- yfhI (BSU_08540): unknown
   localization: cell membrane (according to UniProt)
- yfiS (BSU_08380): unknown
   localization: cell membrane (according to UniProt)
- yfiU (BSU_08400): unknown
   localization: cell membrane (according to UniProt)
- yfkF (BSU_07910): unknown
   localization: cell membrane (according to UniProt)
- yfkL (BSU_07860): unknown
   localization: membrane (according to UniProt)
- yflA (BSU_07750): protection against paraquat stress
   localization: cell membrane (according to UniProt)
- yfmI (BSU_07460): unknown
   localization: cell membrane (according to UniProt)
- yfmO (BSU_07400): unknown
   localization: cell membrane (according to UniProt)
- yfnC (BSU_07320): unknown
   localization: cell membrane (according to UniProt)
- yhjB (BSU_10450): unknown
- yitG (BSU_10980): unknown
   localization: cell membrane (according to UniProt)
- yjbB (BSU_11480): unknown
   localization: cell membrane (according to UniProt)
- yjnA (BSU_12400): unknown
   localization: cell membrane (according to UniProt)
- ykoX (BSU_13430): unknown
   product: anionic lipid transporter
   localization: cell membrane (according to UniProt)
- yrkJ (BSU_26490): unknown
   localization: cell membrane (according to UniProt)
- ytnM (BSU_29280): unknown
   localization: membrane (Heterogeneous) [PMID 16479537]
- yunE (BSU_32380): unknown
   localization: cell membrane (according to UniProt)
- yvgK (BSU_33370): unknown

Parent categories: Cellular processes > Transporters > Transporters/ other
